Pathway figure: Schematic summary of the possible link between IGF-1R signaling, synaptic changes, neurotransmitter function and inflammatory response
Paper: Stress altered synaptic plasticity and DAMP signaling in the hippocampus-PFC axis; elucidating the significance of IGF-1/IGF-1R/CaMKIIα expression in neural changes associated with a prolonged exposure therapy. Olalekan M. Ogundele, et al. Neuroscience. ;353:147-165. PMC5578405, F10
Possible Homo sapiens genes, matched automatically to the figure's text: IGF1, IGF1R, MTOR, HMGB1, HOMER1, CHAT, TLR4

Caption: Schematic summary of the possible link between IGF-1R signaling, synaptic changes, neurotransmitter function and inflammatory response. This represents multiple complex interacting pathways and potential areas for future investigation regarding the role of IGF-1R in neural stress response.IGF-1R has three major signaling pathways (Ras, Wnt/GSK3 and Akt/mTOR). While IGF-1R directly modulates synaptic activity (Synaptophysin, CaMKIIα and IGF-1), through its other signaling mechanisms, IGF-1R may regulate the pattern of inflammatory response (Microglia, HMGB1 and TLR4). Importantly, CaMKIIα, in the Wnt/GSK3 signaling pathway, can attenuate Ras and Akt/mTOR pathways. Furthermore, CaMKIIα has been shown to be directly linked to the regulation of LTP. Ultimately, through multiple interacting downstream pathways, a change in IGF-1R - as a response to stress - may modulate phasic synaptic and inflammatory response in the brain.
